Pathway figure: Illustration showing the overall sex hormone metabolic pathway and subpathways
Paper: Genetic variants in sex hormone metabolic pathway genes and risk of esophageal squamous cell carcinoma. Paula L. Hyland, et al. Carcinogenesis. 2013 May;34(5):1062-1068. PMC3643422, Fig. 1
Candidate Homo sapiens genes, from OCR of the figure and alias matching: STAR, PGR, AR, SHBG, ESR2, COMT

Caption: Illustration showing the overall sex hormone metabolic pathway and subpathways. Genes (in italics) involved in androgen synthesis (light gray background), estrogen synthesis (or androgen to estrogen conversion, medium gray background) and estrogen removal (dark gray background) are indicated (Figure adapted from Li et al. () and Yang et al. ()). Androgen synthesis genes: cytochrome P450 (CYP), family 11, subfamily A, polypeptide 1 (CYP11A), CYP17A1, hydroxysteroid (3-beta) dehydrogenase 1 (HSD3B1), HSD3B2, CYP21A2 and steroidogenic acute regulatory protein (STAR). Estrogen synthesis gene: Aldo-keto reductase family 1 member C1 (AKR1C1), AKR1C2, AKR1C3, AKR1C4, CYP11B1, androgen receptor (AR), CYP11B2, CYP19A1, hydroxysteroid (11-beta) dehydrogenase 1 (HSD11B1), HSD3B1, HSD3B2, progesterone receptor (PGR), steroid 5-alpha-reductase (SRD5A1), SRD5A2, DHEA sulfotransferase (SULT2A1), hydroxysteroid sulfotransferase (SULT2B1), UDP-glucuronosyltransferase 1 family (UGTA1), UGT1A10, UGT1A3, UGT1A4, UGT1A5, UGT1A6, UGT1A7, UGT1A8, UGT1A9, UGT2A1, UGT2A3, UGT2B4, UGT2B7, UGT2B10, UGT2B11, UGT2B17, UGT2B28, CYP1B1, CYP3A4, CYP3A5, CYP3A7 and SHBG. Estrogen removal genes: CYP1B1, catechol-O-methyltransferase (COMT), CYP1A1, CYP3A4, CYP3A5, CYP3A7, estrogen receptor 1 (ESR1), ESR2, glutathione S-transferase p1 (GSTP1), HSD17B1, HSD17B2, HSD17B3, HSD17B4, SHBG, SULT1A1, SULT1A2, estrogen sulfotransferase (SULT1E1), UGT1A1, UGT1A10, UGT1A3, UGT1A4, UGT1A5, UGT1A6, UGT1A7, UGT1A8, UGT1A9, UDP-glucuronosyltransferase 2 family A1 (UGT2A1), UGT2A3, UGT2B10, UGT2B11, UGT2B4 and UGT2B7. Steroid sulfatase isozyme S (STS), N-acetyltransferase 1 (NAT1), NAT2 and NAD(P)H dehydrogenase, quinone 1 (NQO1) genes are not shown because these genes were not included in our analyses. The most significant SNP from each of the six significant genes associated with ESCC risk in this study is also highlighted in parentheses beside the gene. For additional information on assignment of the remaining tag SNPs to their relevant gene and subpathway, see Supplementary Table 6, available at Carcinogenesis Online.
